Pathway: coenzyme A biosynthesis
Organism: Mycobacterium sp. (strain MCS)

Class: Cofactor biosynthesis

Sub-pathway: CoA from (R)-pantothenate
Step 1 of 5: Pantothenate kinase, gene coaA (Mmcs_4133), UniProt Q1B4E6, EC 2.7.1.33
  (R)-pantothenate + ATP = (R)-4'-phosphopantothenate + ADP + H(+) [RHEA:16373]
  Location: Cytoplasm
  Evidence for the pathway: by sequence model
Step 1 of 5: Type III pantothenate kinase, gene coaX (Mmcs_4760), UniProt Q1B2M0, EC 2.7.1.33
  (R)-pantothenate + ATP = (R)-4'-phosphopantothenate + ADP + H(+) [RHEA:16373]
  Cofactors: NH4(+), K(+)
  Location: Cytoplasm
  Evidence for the pathway: by sequence model
